Organism: Treponema pallidum (strain DSM 117211 / Nichols)

Member: Bifunctional protein FolD, gene folD (TP_0732), UniProt O83714, EC 1.5.1.5, 3.5.4.9
  (6R)-5,10-methylene-5,6,7,8-tetrahydrofolate + NADP(+) = (6R)-5,10-methenyltetrahydrofolate + NADPH [RHEA:22812]
  (6R)-5,10-methenyltetrahydrofolate + H2O = (6R)-10-formyltetrahydrofolate + H(+) [RHEA:23700]
  Evidence for the pathway: by sequence model
Member: Serine hydroxymethyltransferase, gene glyA (TP_0329), UniProt O83349, EC 2.1.2.1
  (6R)-5,10-methylene-5,6,7,8-tetrahydrofolate + glycine + H2O = (6S)-5,6,7,8-tetrahydrofolate + L-serine [RHEA:15481]
  Cofactors: pyridoxal 5'-phosphate
  Location: Cytoplasm
  Function: Catalyzes the reversible interconversion of serine and glycine with tetrahydrofolate (THF) serving as the one-carbon carrier. This reaction serves as the major source of one-carbon groups required for the biosynthesis of purines, thymidylate, methionine, and other important biomolecules. Also exhibits THF-independent aldolase activity toward beta-hydroxyamino acids, producing glycine and aldehydes, via a retro-aldol mechanism.
  Evidence for the pathway: by sequence model

Pathway: tetrahydrofolate interconversion (one-carbon metabolism) in Treponema pallidum (strain DSM 117211 / Nichols).
